p-Hydroxyamphetamine
Rattus norvegicus, Comparative Toxicogenomics Database, MeSH D010136

Effects on cell and tissue processes:
- p-Hydroxyamphetamine affects the reaction [Nicotine affects calcium ion transport], in Superior Cervical Ganglion, Neurons (PMID 27260673)
